Reaction: GDP-L-fucose + alpha-2,3-Sialyl-lacto-N-neotetraose <-> GDP + NeuAc-alpha-2,3-Gal-beta1-4(Fuc-alpha1-3)-GlcNAc-beta1-3-Gal-beta1-4-Glc (SABIO-RK)

Homo sapiens: Hexosyltransferases (EC 2.4.1), FUT7 (Q11130). Source: High-level expression and purification of a recombinant human alpha-1, 3-fucosyltransferase in baculovirus-infected insect cells (PMID 9268686).
  - alpha-2,3-Sialyl-lacto-N-neotetraose + GDP-L-fucose => GDP + NeuAc-alpha-2,3-Gal-beta1-4(Fuc-alpha1-3)-GlcNAc-beta1-3-Gal-beta1-4-Glc; recombinant; pH 6.8, 37 °C; Km(GDP-L-fucose) 7e-05 M, concentration(GDP-L-fucose) 2.5e-05 to 0.0004 M, concentration(alpha-2,3-Sialyl-lacto-N-neotetraose) 0.00025 M
  - GDP-L-fucose + alpha-2,3-Sialyl-lacto-N-neotetraose => GDP + NeuAc-alpha-2,3-Gal-beta1-4(Fuc-alpha1-3)-GlcNAc-beta1-3-Gal-beta1-4-Glc; recombinant; pH 6.8, 37 °C; concentration(GDP-L-fucose) 2.5e-05 to 0.0004 M, concentration(alpha-2,3-Sialyl-lacto-N-neotetraose) 0.00025 M, Km(GDP-L-fucose) 0.00013 M
  - GDP-L-fucose + alpha-2,3-Sialyl-lacto-N-neotetraose => GDP + NeuAc-alpha-2,3-Gal-beta1-4(Fuc-alpha1-3)-GlcNAc-beta1-3-Gal-beta1-4-Glc; recombinant; pH 6.8, 37 °C; Km(alpha-2,3-Sialyl-lacto-N-neotetraose) 0.015 M, concentration(alpha-2,3-Sialyl-lacto-N-neotetraose) 0.00025 to 0.002 M, concentration(GDP-L-fucose) 0.003 M
  - alpha-2,3-Sialyl-lacto-N-neotetraose + GDP-L-fucose => NeuAc-alpha-2,3-Gal-beta1-4(Fuc-alpha1-3)-GlcNAc-beta1-3-Gal-beta1-4-Glc + GDP; recombinant; pH 6.8, 37 °C; concentration(alpha-2,3-Sialyl-lacto-N-neotetraose) 0.00025 to 0.002 M, Km(alpha-2,3-Sialyl-lacto-N-neotetraose) 0.016 M, concentration(GDP-L-fucose) 0.003 M